Pathway figure: Proposed antagonistic relationship of 53BP1 and BRCA1 during DSB repair pathway choice based on DNA resection
Paper: Methods Favoring Homology-Directed Repair Choice in Response to CRISPR/Cas9 Induced-Double Strand Breaks. Han Yang, et al. Int J Mol Sci. 2020 Sep;21(18):6461. PMC7555059, Figure 4
Candidate Homo sapiens genes, from OCR of the figure and alias matching: H2AX, BRCA1, RIF1, ATM

Caption: Proposed antagonistic relationship of 53BP1 and BRCA1 during DSB repair pathway choice based on DNA resection. The box above indicated the model of 53BP1 interaction with nucleosome.
